A refined model shows MEHP-decreased TIMP2 expression in Sertoli cells is mediated by the inactivation of CEBPA and the activation of MYC and is dependent upon the FSH-stimulated cAMP signaling pathway
Transcriptional Suppression of Sertoli Cell Timp2 in Rodents Following Mono-(2-ethylhexyl) Phthalate Exposure Is Regulated by CEBPA and MYC. Pei-Li Yao, et al. Biol Reprod. 2011 Dec;85(6):1203-1215. PMC3223252, F7

A refined model shows MEHP-decreased TIMP2 expression in Sertoli cells is mediated by the inactivation of CEBPA and the activation of MYC and is dependent upon the FSH-stimulated cAMP signaling pathway. MEHP exposure causes a decrease in Sertoli cell TIMP2 expression in the seminiferous tubules through transcriptional gene regulation. First, MEHP exposure disturbs cAMP-dependent FSH signaling, leading to the decreased CEBPA observed in the nucleus. Inactivation of CEBPA suppresses TIMP2 levels in Sertoli cells. Second, MEHP exposure activates MYC and contributes to the decrease in TIMP2 expression. MEHP-suppressed TIMP2 allows for activation of MMP2, change in the TIMP2:MMP2 ratio results in stimulating germ cell apoptosis and germ cell detachment.

Automatic matches of the figure's words to Homo sapiens gene names (unchecked): FSHR, MMP2, TIMP2, CEBPA, MYC
